A biosynthetic gene cluster
Organism: Streptomyces sp. RI18 (NCBI taxon 1894972)
Biosynthetic class: other ('Alkaloid')
Locus: LC177364.1
Annotation: completeness unknown, quality questionable.

Genes, in cluster order
- bezJ (BBC27531.1): N-oxygenase. predicted role: biosynthetic, additional; domains AurF
- bezI (BBC27532.1): PABA synthase. domain order Aminotran_4
- bezH (BBC27533.1): PABA synthase. predicted role: biosynthetic, additional
- bezG (BBC27534.1): N-acetyltransferase
- bezF (BBC27535.1): prenyltransferase. predicted role: biosynthetic, additional; domains ubiA
- bezE (BBC27536.1): cytochrome P450 monooxygenase. predicted role: biosynthetic, additional; domains p450
- bezD (BBC27537.1): polyprenyl synthetase. predicted role: biosynthetic, additional
- bezC (BBC27538.1): cytochrome P450 monooxygenase. predicted role: biosynthetic, additional; domains p450
- bezB (BBC27539.1): methyltransferase. predicted role: biosynthetic, additional; domain order oMT
- bezA (BBC27540.1): methyltransferase. predicted role: biosynthetic, additional; domain order oMT

References: PMID 29716187

This cluster makes benzastatin J, 7-hydroxyl benzastatin B, 7-hydroxyl O-demethylbenzastatin A, JBIR-67 and 7 more (MIBiG BGC0001529).

Compounds
- benzastatin J
- 7-hydroxyl benzastatin B: bioactivity: cytotoxic
- 7-hydroxyl O-demethylbenzastatin A: bioactivity: cytotoxic
- JBIR-67: bioactivity: cytotoxic
- 7-hydroxyl benzastatin F: bioactivity: cytotoxic
- 7-hydroxyl O-demethylbenzastatin D: bioactivity: cytotoxic
- O-demethylvirantmycin: bioactivity: cytotoxic
- 7-hydroxyl benzastatin D: bioactivity: cytotoxic
- virantmycin
- benzastatin K: bioactivity: cytotoxic
- methylbenzastatin K: bioactivity: cytotoxic